Relations of Homo sapiens PPM1A in HumanCyc, through Pathway Commons
The pairs below are inferred automatically from reactions and complexes. Any citations are for those, not for the pair itself.

PPM1A catalyses a step that precedes the step catalysed by GALNT1 [PMID 7592619, 8690719]; GALNT10; GALNT11; GALNT12; GALNT13; GALNT14; GALNT15; GALNT16; GALNT17; GALNT18; GALNT2; GALNT3; GALNT4; GALNT5; GALNT6; GALNT7; GALNT8; GALNT9; GALNTL6; OGT [PMID 2137449]; SELENOO [PMID 30270044].